A compound

[Properties]
- Formula: C16H24N2O2
- Exact mass: 276.1838
- Mol weight: 276.37

[Classification]
- Prodrugs [br08324.html]

This compound is 18-502.
KEGG compound C21520
Also called: 4-(2-Hydroxy-3-tert-butylaminopropoxy)-2-methylindole; 4-(3-t-Butylamino-2-hydroxypropoxy)-2-methylindole

[Comment]
- Active metabolite of bopindolol

[Cross-references]
- CAS: 23869-98-9
- PubChem: 336445158
- ChEBI: 182939
